MNXR143330: Raffinose hydrolyzing enzyme

Reaction: melibiose + beta-D-fructose (MNXM1364098) = raffinose (MNXM1108339) + H2O (WATER)
Mass and charge balanced.
EC numbers: 3.2.1.26 (beta-fructofuranosidase)

The same reaction in each source database:
- BiGG RAFH (Raffinose hydrolyzing enzyme): D-Fructose + Melibiose C12H22O11 = H2O H2O + Raffinose C18H32O16
- BiGG RAFHpp (Raffinose hydrolase): D-Fructose + Melibiose C12H22O11 = H2O H2O + Raffinose C18H32O16
- VMH RAFH: Water + Raffinose => D-Fructose + Melibiose
